ABC1-B subfamily
Class: enzyme

Members:
1. aarF domain containing kinase 1: ADCK1 (aarF domain containing kinase 1)
2. coenzyme Q8A: COQ8A (coenzyme Q8A)
3. coenzyme Q8B: COQ8B (coenzyme Q8B)
4. aarF domain containing kinase 5: ADCK5 (aarF domain containing kinase 5)